Relations of Homo sapiens NEDD4L in Comparative Toxicogenomics Database, through Pathway Commons
This database curates links between chemicals and genes. Its gene-to-gene pairs are inferred by rule, often only because both genes are linked to the same chemical, so the cited papers may not show a direct effect.

NEDD4L controls expression of CCNA2 [PMID 35654123]; CDH1 [PMID 35654123]; CDH2 [PMID 35654123]; FN1 [PMID 35654123]; OGG1 [PMID 35654123].
NEDD4L has its expression controlled by NOG [PMID 27188386]; TGFB1; TP53 [PMID 19363521].
NEDD4L has its state changed by ABCB1 [PMID 25728017, 28903495]; ALAD [PMID 16341691, 19515364, 20510440, 28903495, 30025905, 30081045]; ALDH2 [PMID 28212632, 28903495]; AQP7 [PMID 11972053, 32406909]; AQP9 [PMID 11972053, 19341753, 32406909]; AS3MT [PMID 28537708, 32406909]; BACH1 [PMID 28903495, 36096218]; CTSL [PMID 23968587, 32406909]; GCLM [PMID 25728017, 28903495]; GSTO1 [PMID 16930657, 32406909]; GSTT1 [PMID 25728017, 28903495]; HECTD4 [PMID 28212632, 28903495]; MT2A [PMID 22005883, 28903495]; MYL2 [PMID 28212632, 28903495]; PNP [PMID 12928150, 19248796, 32406909]; SLC11A2 [PMID 25483413, 28903495]; SLC4A7 [PMID 17687451, 28903495]; SLCO1B1 [PMID 16479312, 32406909]; STIM1 [PMID 24953315, 28903495]; TRPC1 [PMID 24953315, 28903495]; VDR [PMID 19515364, 20692022, 23433214, 28903495].
NEDD4L is affected by (-)-epigallocatechin 3-gallate [PMID 22079256]; 17beta-estradiol [PMID 15598610, 19167446, 19619570, 22574217]; 17beta-hydroxy-5alpha-androstan-3-one [PMID 29581250]; 2,3,7,8-tetrachlorodibenzodioxine [PMID 18691609, 19619570, 21570461, 22298810]; 4,4'-sulfonyldiphenol [PMID 31601247]; 5-aza-2'-deoxycytidine [PMID 19363521]; Aflatoxin B2 alpha [PMID 30157460]; Arsenic [PMID 25304211]; CGP 52608 [PMID 28238834]; Enterolactone [PMID 19167446]; Lactic Acid [PMID 30851411]; N(alpha)-methyl-L-tryptophan [PMID 31054353]; S-(1,2-dichlorovinyl)-L-cysteine [PMID 35811015]; Zinc deficiency [PMID 18593933]; aflatoxin B1 [PMID 21641981, 22100608, 27153756, 30157460]; all-trans-retinoic acid [PMID 23830798, 33167477]; arsenite(3-) [PMID 32406909]; benzo[a]pyrene [PMID 19770486, 20106945, 21632981, 26238291, 27901495]; benzo[a]pyrene diol epoxide I [PMID 19150397, 26238291]; benzo[e]pyrene [PMID 30157460]; bisphenol A [PMID 29275510]; butan-1-ol [PMID 29432896]; butanal [PMID 26079696]; cadmium atom [PMID 35301059]; cadmium sulfate [PMID 21783983].
NEDD4L is affected by caffeine [PMID 35688186]; cisplatin [PMID 19561079, 27392435]; cocaine [PMID 15009677]; copper(II) sulfate [PMID 19549813]; coumarin [PMID 35688186]; coumestrol [PMID 19167446]; crocidolite asbestos [PMID 18687144]; cyclosporin A [PMID 20106945, 25562108]; deoxynivalenol [PMID 31863870]; dorsomorphin [PMID 27188386]; ethanol [PMID 29432896]; hydroquinone [PMID 31256213]; lead(0) [PMID 28903495]; leflunomide [PMID 28988120]; lipopolysaccharide [PMID 35811015]; methapyrilene [PMID 30157460]; methylarsonous acid [PMID 24625837]; methylisothiazolinone [PMID 31629900]; methylmercury chloride [PMID 20061341, 28001369]; nickel atom [PMID 24768652, 25583101]; paracetamol [PMID 21420995]; pentanal [PMID 26079696]; phenylmercury acetate [PMID 26272509, 27188386]; potassium chromate [PMID 22079256]; quercetin [PMID 21632981].
NEDD4L is affected by silicon dioxide [PMID 19073995, 25351596, 25895662]; tert-butyl hydroperoxide [PMID 15336504]; theophylline [PMID 16083514]; trichostatin A [PMID 24935251, 26272509, 27188386]; valproic acid [PMID 17292431, 19101580, 23179753, 24383497, 24935251, 25979313 and 3 more]; vorinostat [PMID 17218635].
NEDD4L is in a complex with G3BP1; RORA.